Bile Acids and Salts
Danio rerio, Comparative Toxicogenomics Database, MeSH D001647

Interactions in context:
- SULT3ST2 protein results in increased sulfation of Bile Acids and Salts (PMID 21839837)
- SULT3ST3 protein results in increased sulfation of Bile Acids and Salts (PMID 21839837)

Effects on cell and tissue processes:
- [mefentrifluconazole affects bile acid metabolic process] which affects the abundance of Bile Acids and Salts, in Liver (PMID 34999168)
- [Oxytetracycline affects bile acid metabolic process] which results in decreased abundance of Bile Acids and Salts, in Liver (PMID 37027337)
